# GAL3ST1 (Galactosylceramide sulfotransferase, Q99999), Homo sapiens

Lipid metabolism enzyme curated in SwissLipids (SLP:000000746). Curated reactions: 5.

1. 3'-phosphoadenosine-5'-phosphosulfate + Galactosyl ceramide (d18:1(4E)) => adenosine 3',5'-bisphosphate + Sulfogalactosyl ceramide (d18:1(4E)) + H+ (RHEA:20614)
2. Lactosyl ceramide (d18:1(4E)) + 3'-phosphoadenosine-5'-phosphosulfate => Sulfolactosyl ceramide (d18:1(4E)) + adenosine 3',5'-bisphosphate + H+ (RHEA:41737)
3. 1,2-diacyl-3-beta-D-galactosyl-sn-glycerol + 3'-phosphoadenosine-5'-phosphosulfate => H+ + adenosine 3',5'-bisphosphate + 3-O-sulfo-beta-D-galactosyl-diacylglycerol (RHEA:41749)
4. 3'-phosphoadenosine-5'-phosphosulfate + 1-O-alkyl-2-acyl-3-O-(beta-D-galactosyl)-sn-glycerol => adenosine 3',5'-bisphosphate + H+ + 1-O-alkyl-2-acyl-3-(beta-D-3-sulfogalactosyl)-sn-glycerol (RHEA:41745)
5. a beta-D-galactosylceramide + 3'-phosphoadenosine-5'-phosphosulfate => 1-(3-O-sulfo-beta-D-galactosyl)-ceramide + H+ + adenosine 3',5'-bisphosphate (RHEA:43305)